UMP biosynthesis via de novo pathway in Yersinia pestis (strain Pestoides F)

Class: Pyrimidine metabolism

Sub-pathway: (S)-dihydroorotate from bicarbonate
Step 2 of 3: Aspartate carbamoyltransferase catalytic subunit, gene pyrB (YPDSF_0309), UniProt A4THG6, EC 2.1.3.2
  carbamoyl phosphate + L-aspartate = N-carbamoyl-L-aspartate + phosphate + H(+) [RHEA:20013]
  Evidence for the pathway: by sequence model
Step 3 of 3: Dihydroorotase, gene pyrC (YPDSF_1859), UniProt A4TLT2, EC 3.5.2.3
  (S)-dihydroorotate + H2O = N-carbamoyl-L-aspartate + H(+) [RHEA:24296]
  Cofactors: Zn(2+)
  Evidence for the pathway: by sequence model

Sub-pathway: orotate from (S)-dihydroorotate (quinone route)
Step 1 of 1: Dihydroorotate dehydrogenase (quinone), gene pyrD (YPDSF_2280), UniProt A4TMZ3, EC 1.3.5.2
  (S)-dihydroorotate + a quinone = orotate + a quinol [RHEA:30187]
  Cofactors: FMN
  Location: Cell membrane; Peripheral membrane protein
  Function: Catalyzes the conversion of dihydroorotate to orotate with quinone as electron acceptor.
  Evidence for the pathway: by sequence model

Sub-pathway: UMP from orotate
Step 1 of 2: Orotate phosphoribosyltransferase, gene pyrE (YPDSF_3860), UniProt A4TSE1, EC 2.4.2.10
  orotidine 5'-phosphate + diphosphate = orotate + 5-phospho-alpha-D-ribose 1-diphosphate [RHEA:10380]
  Cofactors: Mg(2+)
  Function: Catalyzes the transfer of a ribosyl phosphate group from 5-phosphoribose 1-diphosphate to orotate, leading to the formation of orotidine monophosphate (OMP).
  Evidence for the pathway: by sequence model
Step 2 of 2: Orotidine 5'-phosphate decarboxylase, gene pyrF (YPDSF_0907), UniProt A4TJ45, EC 4.1.1.23
  orotidine 5'-phosphate + H(+) = UMP + CO2 [RHEA:11596]
  Evidence for the pathway: by sequence model
